Pathway figure: Lipid A biosynthesis
Paper: The regulation of lipid A biosynthesis. Katherine R. Hummels, et al. J Biol Chem. 2025 Sep;301(9). PMC12444477, F1

Caption: Lipid A biosynthesis.A, chemical structure of Kdo-lipid A from Escherichia coli. B, depiction of the Kdo-lipid A biosynthesis pathway. LpxA, the first enzyme in the lipid A biosynthesis pathway, catalyzes the reversible acylation of UDP-GlcNAc using FAS II-derived β-hydroxyacyl-ACP molecules, metabolic precursors shared with the PG and GPL biosynthetic pathways, respectively. The LpxA product is deacetylated by the committed enzyme in the lipid A biosynthetic pathway, LpxC. Following LpxC catalysis, lipid A production is completed by a series of chemical reactions catalyzed by LpxD, LpxH/I/G, LpxB, LpxK, WaaA, LpxL, and LpxM. See main text for details. LpxC (highlighted in red) serves as the best characterized regulatory node in the LPS biosynthesis pathway, but other enzymes in the pathway (highlighted in blue) have also been implicated in controlling the production of LPS. Other relevant enzymes in the PG and FAS II synthesis pathways are presented in gray. Kdo, 3-deoxy-D-manno-oct-2-ulosonic acid; LPS, lipopolysaccharide; GPL, glycerophospholipid; PG, peptidoglycan; UDP-GlcNAc, uridine diphosphate-N-acetyl-glucosamine; ACP, acyl carrier protein; FAS II, type II fatty acid synthesis
